AnsR regulon
Bacillus pumilus SAFR-032, RegPrecise 3

Biological process: Asparagine degradation
Effector: Asparagine
Regulator family: XRE
Regulator locus tag: BPUM_3549
Regulog: AnsR - Bacillales
Regulator type: Transcription factor
Regulation mode: repressor (activator)
Size: 3 genes in 2 operons
Method: comparative genomics reconstruction; positions are relative to the first gene's start codon

Regulated operons:
Operon ansR
  Site: TACGCTT-(0)-TACGCGT at -133 (score -1.6)
  ansR (BPUM_3549): Transcriptional regulator of asparagine degradation, Xre family
Operon ansA-ansB
  Site: ACGCGTA-(0)-AAGCGTA at -88 (score 7.7)
  ansA (BPUM_3548): L-asparaginase (EC 3.5.1.1)
  ansB (BPUM_3547): Aspartate ammonia-lyase (EC 4.3.1.1)
